RGS5: innate immunity interactions
Curated in InnateDB. Organism: Homo sapiens.

APP interacts with RGS5 (physical association). protein array, PMID 21832049